Organism: Escherichia coli K-12 MG1655
General function: zinc ion transmembrane transporter activity
Specific function: Mediates efflux of zinc ions.

Gene Ontology:
Function: integral component of membrane; plasma membrane; zinc ion transmembrane transporter activity

Protein: Zinc transport protein ZntB (zntB, b1342, UniProt P64423)